MAGEC3 (Homo sapiens): relations recorded in Comparative Toxicogenomics Database

MAGEC3 is affected by (+)-catechin [PMID 24763279]; aflatoxin B1 [PMID 27153756, 30157460]; benzo[a]pyrene [PMID 27901495, 30157460]; benzo[e]pyrene [PMID 30157460]; methapyrilene [PMID 30157460].